Equation: a short-chain (3S)-3-hydroxyacyl-CoA = a short-chain (2E)-enoyl-CoA + H2O
Participants:
- a short-chain (3S)-3-hydroxyacyl-CoA [short-chain (3S)-hydroxy fatty acyl-CoA(4−)]: CHEBI:136760; formula C24H35N7O18P3SR, charge -4; SMILES *[C@H](O)CC(=O)SCCNC(=O)CCNC(=O)[C@H](O)C(C)(C)COP(=O)([O-])OP(=O)([O-])OC[C@H]1O[C@@H](n2cnc3c(N)ncnc32)[C@H](O)[C@@H]1OP(=O)([O-])[O-]
- a short-chain (2E)-enoyl-CoA [short-chain 2,3-trans-enoyl CoA(4−)]: CHEBI:87488; formula C24H33N7O17P3SR, charge -4; SMILES */C=C/C(=O)SCCNC(=O)CCNC(=O)[C@H](O)C(C)(C)COP(=O)([O-])OP(=O)([O-])OC[C@H]1O[C@@H](n2cnc3c(N)ncnc32)[C@H](O)[C@@H]1OP(=O)([O-])[O-]
- H2O [water]: CHEBI:15377; formula H2O, charge 0; SMILES O
Reaction SMILES (left to right): *[C@H](O)CC(=O)SCCNC(=O)CCNC(=O)[C@H](O)C(C)(C)COP(=O)([O-])OP(=O)([O-])OC[C@H]1O[C@@H](N2C=NC3=C2N=CN=C3N)[C@H](O)[C@@H]1OP(=O)([O-])[O-]>>*/C=C/C(=O)SCCNC(=O)CCNC(=O)[C@H](O)C(C)(C)COP(=O)([O-])OP(=O)([O-])OC[C@H]1O[C@@H](N2C=NC3=C2N=CN=C3N)[C@H](O)[C@@H]1OP(=O)([O-])[O-].[H]O[H]
Status: approved, chemically balanced.
Specific form of: a (3S)-3-hydroxyacyl-CoA = a (2E)-enoyl-CoA + H2O (RHEA:16105)
General form of 1 reaction(s):
- (3S)-3-hydroxybutanoyl-CoA = (2E)-butenoyl-CoA + H2O (RHEA:26558)

Enzymes curated in Swiss-Prot (4 proteins, 4 organisms):
- Clostridium acetobutylicum (strain ATCC 824 / DSM 792 / JCM 1419 / IAM 19013 / LMG 5710 / NBRC 13948 / NRRL B-527 / VKM B-1787 / 2291 / W): crt (P52046; experimental; PMID:5057466, PMID:8655474)
- Clostridioides difficile (Peptoclostridium difficile): crt (P45361; by similarity)
- Clostridium pasteurianum: crt (P81357; by similarity)
- Syntrophomonas wolfei subsp. wolfei (strain DSM 2245B / Goettingen): Swol_1936 (Q0AVM1; curator inference; PMID:23468890)

Literature: PMID:5057466, PMID:26251176

Enzyme classification: EC 4.2.1.150, short-chain-enoyl-CoA hydratase
Gene Ontology function: GO:0018812 3-hydroxyacyl-CoA dehydratase activity
Rhea entry RHEA:52664.
